Relations of Homo sapiens NADH(2-) in HumanCyc, through Pathway Commons
These relations were computed from reaction records, so a cited paper may support only one of the underlying steps.

NADH(2-) is produced from NAD(1-) [PMID 2005110, 8616157, 10673423, 31462775, 34155914]; NADPH(4-) [PMID 2005110, 8616157, 10673423, 31462775, 34155914]; water.
NADH(2-) is used to produce NMNH(2-); adenosine 5'-monophosphate(2-).